Candidate Homo sapiens genes, from OCR of the figure and alias matching: PTCH1, SMO, GLI1, CCND1

Caption: Non-canonical Hh signaling.Note: The Hh pathway can be activated directly through PTCH1 or SMO, or via alternative pathways including the PI3K/AKT and RAS/RAF/MEK/ERK signaling cascades.Abbreviations: Hh, hedgehog; EMT, epithelial-mesenchymal transition; PTCH1, Patched 1; SMO, Smoothened.
Paper: Hedgehog signaling in cancer stem cells: a focus on hematological cancers. Victoria Campbell, et al. Stem Cells Cloning. 2015;8:27-38. PMC4325629, F2
Pathway figure: Hedgehog signaling in cancer stem cells: a focus on hematological cancers.
